A KEGG ortholog group

Functional classification:
* KEGG Orthology (KO) > Brite Hierarchies > Protein families: signaling and cellular processes > Cilium and associated proteins
* Cilium and associated proteins > Other cilia and associated proteins > Other cilium assembly proteins

The ortholog described above: UBX domain-containing protein 10
KEGG ortholog K24352
Symbol: UBXN10

Genes in model organisms:
* Homo sapiens (human): UBXN10
* Mus musculus (house mouse): Ubxn10
* Rattus norvegicus (rat): Ubxn10
* Danio rerio (zebrafish): ubxn10

References:
* Raman M et al. Systematic proteomics of the VCP-UBXD adaptor network identifies a role for UBXN10 in regulating ciliogenesis. Nat Cell Biol 17:1356-69 (2015) doi:10.1038/ncb3238
